IL13RA2 (Homo sapiens): relations recorded in Comparative Toxicogenomics Database
This database curates links between chemicals and genes. Its gene-to-gene pairs are inferred by rule, often only because both genes are linked to the same chemical, so the cited papers may not show a direct effect.

IL13RA2 has its expression controlled by INS [PMID 28628672]; TNF [PMID 18560533].
IL13RA2 is affected by 17beta-estradiol [PMID 20660070, 21795739, 25878060]; 2-palmitoylglycerol [PMID 37199045]; 3-isobutyl-1-methyl-7H-xanthine [PMID 28628672]; Arsenic [PMID 19962721, 32525701]; Copper [PMID 20971185]; Glyphosate [PMID 31295307]; S-(1,2-dichlorovinyl)-L-cysteine [PMID 35811015]; SB 203580 [PMID 20660070]; U0126 [PMID 20660070]; all-trans-retinoic acid [PMID 16012519, 23724009]; amphotericin B [PMID 28534445]; benzo[a]pyrene [PMID 22316170, 27901495]; bis(2-chloroethyl) sulfide [PMID 25102026]; bisphenol A [PMID 28628672]; boron molecular entity [PMID 30684454]; cadmium dichloride [PMID 18560533]; cadmium sulfate [PMID 18654764]; cobalt dichloride [PMID 18654764]; crocidolite asbestos [PMID 25351596]; cyclosporin A [PMID 33631201]; dexamethasone [PMID 28628672]; diallyl trisulfide [PMID 34995734]; dioxygen [PMID 20660070]; endosulfan [PMID 30090376]; fluoride salt [PMID 19962721].
IL13RA2 is affected by folic acid [PMID 22975265, 24657277]; indometacin [PMID 28628672]; lead(0) [PMID 28903495]; lead(II) chloride [PMID 18654764]; lipopolysaccharide [PMID 35811015]; malathion [PMID 32069766]; methotrexate [PMID 24657277]; mifepristone [PMID 17584828]; nickel atom [PMID 25583101]; permethrin [PMID 37047231]; progesterone [PMID 20660070, 20864642]; silicon dioxide [PMID 23806026, 25351596]; sodium dodecyl sulfate [PMID 31734321]; temozolomide [PMID 31758290]; tungsten molecular entity [PMID 28666766]; valproic acid [PMID 23179753, 27188386, 28001369, 29154799]; vorinostat [PMID 27188386]; zoledronic acid [PMID 24714768].